Relations of Homo sapiens SLFN12 in Comparative Toxicogenomics Database, through Pathway Commons
This database curates links between chemicals and genes. Its gene-to-gene pairs are inferred by rule, often only because both genes are linked to the same chemical, so the cited papers may not show a direct effect.

SLFN12 has its expression controlled by NOG [PMID 27188386].
SLFN12 is affected by S-(1,2-dichlorovinyl)-L-cysteine [PMID 35811015]; Zinc deficiency [PMID 22171008]; all-trans-retinoic acid [PMID 21934132, 33167477]; belinostat [PMID 27188386]; benzo[a]pyrene [PMID 27901495]; bis(2-ethylhexyl) phthalate [PMID 31163220]; cannabidiol [PMID 33244087]; copper(II) sulfate [PMID 19549813]; dorsomorphin [PMID 27188386]; entinostat [PMID 27188386]; formaldehyde [PMID 20655997, 27905399]; lipopolysaccharide [PMID 35811015]; mercury dibromide [PMID 26272509, 27188386]; methylmercury chloride [PMID 28001369]; nickel atom [PMID 24768652, 25583101]; phenylmercury acetate [PMID 26272509, 27188386]; trichostatin A [PMID 24935251, 26272509, 27188386]; valproic acid [PMID 23179753, 24383497, 24935251, 25979313, 26272509, 27188386]; vorinostat [PMID 26272509, 27188386].